A lipid-related gene of Homo sapiens (LIPID MAPS Proteome Database).

EC Number: 2.8.2.11
Summary: Sulfonation, an important step in the metabolism of many drugs, xenobiotics, hormones, and neurotransmitters, is catalyzed by sulfotransferases. The product of this gene is galactosylceramide sulfotransferase which catalyzes the conversion between 3'-phosphoadenylylsulfate + a galactosylceramide to adenosine 3',5'-bisphosphate + galactosylceramide sulfate. Activity of this sulfotransferase is enhanced in renal cell carcinoma. [provided by RefSeq, Jul 2008]
Catalytic Activity: 3'-phosphoadenylyl sulfate + a galactosylceramide = adenosine 3',5'-bisphosphate + a galactosylceramidesulfate.
Catalytic Activity: 3'-phosphoadenylyl sulfate + monogalactosylalkylacylglycerol = adenosine 3',5'-bisphosphate + monogalactosylalkylacylglycerol sulfate.
Function: Catalyzes the sulfation of membrane glycolipids. Seems to prefer beta-glycosides at the non-reducing termini of sugar chains attached to a lipid moiety. Catalyzes the synthesis of galactosylceramide sulfate (sulfatide), a major lipid component of the myelin sheath and of monogalactosylalkylacylglycerol sulfate (seminolipid), present in spermatocytes (By similarity). Also acts on lactosylceramide, galactosyl 1-alkyl-2-sn-glycerol and galactosyl diacylglycerol (in vitro). {ECO
Pathway: Lipid metabolism; sphingolipid metabolism.
Similarity: Belongs to the galactose-3-O-sulfotransferase family.
Subcellular Location: Golgi apparatus membrane ; Single-pass type II membrane protein .
Tissue Specificity: Expressed in kidney proximal tubule, gastric mucosa and adenocarcinoma. Highly expressed in renal cell carcinoma cell lines.
KEGG pathways: Sphingolipid metabolism
GO function: galactosylceramide sulfotransferase activity (IEA); sulfotransferase activity (TAS)
GO process: galactosylceramide biosynthetic process (IEA); glycosphingolipid metabolic process (TAS); myelination (IEA); protein N-linked glycosylation (TAS); small molecule metabolic process (TAS); spermatogenesis (IEA); sphingolipid metabolic process (TAS)
GO component: Golgi membrane (TAS); integral component of plasma membrane (TAS); membrane (TAS)
Domains: Galactose-3-O-sulfotransferase; P-loop containing nucleoside triphosphate hydrolase

This is GAL3ST1, galactose-3-O-sulfotransferase 1 (Homo sapiens).